# Sulfuric monoester
KEGG compound C16738
Also called: Ester sulfate

[Properties]
Formula: HSO4R

[Reactions]
Sulfuric monoester + Glutathione <=> Sulfate + R-S-Glutathione (R08512, EC 2.5.1.18)

[Comment]
Generic compound in reaction hierarchy
R = alkyl group
R = aromatic group

[Cross-references]
PubChem: 96023262
ChEBI: 80697
